Organism: Rattus norvegicus
Source: CORUM
Cell line: rat brain
Purification: coimmunoprecipitation; blue native page
Reference: PMID 22632720

Subunits (24):
- Olfm2 (olfactomedin 2): Noelin-2
- Vwc2l (von Willebrand factor C domain containing 2 like): Similar to PSST739 protein (Predicted)
- Gria2 (glutamate ionotropic receptor AMPA type subunit 2): Glutamate receptor 2
- Prrt2 (proline-rich transmembrane protein 2): Proline-rich transmembrane protein 2
- Gsg1l (GSG1-like): Germ cell-specific gene 1-like protein
- Gria4 (glutamate ionotropic receptor AMPA type subunit 4): Glutamate receptor 4
- Prrt1 (proline-rich transmembrane protein 1): Proline-rich transmembrane protein 1
- Olfm1 (olfactomedin 1): Noelin
- Cacng2 (calcium voltage-gated channel auxiliary subunit gamma 2): Voltage-dependent calcium channel gamma-2 subunit
- Vwc2 (von Willebrand factor C domain containing 2): Similar to crossveinless 2 CG15671-PA, isoform CRA_a
- Cacng7 (calcium voltage-gated channel auxiliary subunit gamma 7): Voltage-dependent calcium channel gamma-7 subunit
- Gria1 (glutamate ionotropic receptor AMPA type subunit 1): Glutamate receptor 1
- Shisa9 (shisa family member 9): Protein shisa-9
- Cacng8 (calcium voltage-gated channel auxiliary subunit gamma 8): Voltage-dependent calcium channel gamma-8 subunit
- Cnih3 (cornichon family AMPA receptor auxiliary protein 3): Protein cornichon homolog 3
- Gria3 (glutamate ionotropic receptor AMPA type subunit 3): Glutamate receptor 3
- Lrrtm4 (leucine rich repeat transmembrane neuronal 4): Leucine-rich repeat transmembrane neuronal protein 4
- Cacng3 (calcium voltage-gated channel auxiliary subunit gamma 3): Voltage-dependent calcium channel gamma-3 subunit
- Nrn1 (neuritin 1): Neuritin
- Cacng4 (calcium voltage-gated channel auxiliary subunit gamma 4): Voltage-dependent calcium channel gamma-4 subunit
- Frrs1l (ferric-chelate reductase 1-like): DOMON domain-containing protein FRRS1L
- Olfm3 (olfactomedin 3): Noelin-3
- Cpt1c (carnitine palmitoyltransferase 1c): Carnitine O-palmitoyltransferase 1, brain isoform
- Cnih2 (cornichon family AMPA receptor auxiliary protein 2): Protein cornichon homolog 2

Complex: AMPA receptor complex (anti-GluA1-b)
Native AMPA-type glutamate receptors from brain were shown to appear with heteromultimeric architecture: a defined core with a variable periphery resulting in an apparent molecular mass between 0.6 and 1 MDa.These protein complexes are responsible for a variety of processes in the mammalian brain including fast excitatory neurotransmission, postsynaptic plasticity, or synapse development. In the study, several AMPA receptors were detected, e.g. dependent on the purification conditions. We only included the six protein complexes of this set, which were purified under stringent conditions (solubilization with CL-91) and where more than 50% of the subunits were target knockout-controlled. Since Shisa9 from rat was not available in the UniProt database at the time of annotation, the orthologous protein from homo sapiens was used.
Functions: AMPA glutamate receptor activity; membrane; regulation of synaptic plasticity; synapse organization; synaptic signaling
